# Digallate
KEGG compound C01572
Also called: Digallic acid

Properties:
Formula: C14H10O9
Exact mass: 322.0325
Mol weight: 322.2238

Reactions:
Digallate + H2O <=> 2 Gallate (R00053, EC 3.1.1.20)

Cross-references:
CAS: 536-08-3
PubChem: 4729
ChEBI: 17866 30814
3DMET: B00323
NIKKAJI: J6.349E
